MNXR150135: R08072

Reaction: D-ribose + N(6)-dimethylallyladenine = N(6)-(Delta(2)-isopentenyl)adenosine + H2O
Mass and charge balanced.
Compounds:
- D-ribose (MNXM1108051; chebi:47013), C5H10O5, charge 0, SMILES OC[C@H]1OC(O)[C@H](O)[C@@H]1O
- N(6)-dimethylallyladenine (MNXM727256; chebi:17660), C10H13N5, charge 0, SMILES CC(C)=CCNC1=C2N=CNC2=NC=N1
- N(6)-(Delta(2)-isopentenyl)adenosine (MNXM3661; chebi:62881), C15H21N5O4, charge 0, SMILES CC(C)=CCNC1=NC=NC2=C1N=CN2[C@@H]1O[C@H](CO)[C@@H](O)[C@H]1O
- H2O (WATER; mnx:WATER), H2O, charge 0, SMILES [H]O[H]

The same reaction in each source database:
- KEGG R08072: Isopentenyl adenosine + H2O <=> N6-(Delta2-Isopentenyl)-adenine + D-Ribose
- MetaCyc RXN-4315: isopentenyl adenosine + H2O = D-ribofuranose + N6-dimethylallyladenine
- ModelSEED rxn07861 (R08072): H2O + Isopentenyl adenosine = D-Ribose + N6-Dimethylallyladenine
- ModelSEED rxn31796 (RXN-4315; rxn1159_p): H2O + Isopentenyl adenosine = D-Ribose + N6-Dimethylallyladenine
